Reaction class: Z-Z:*-C1b:C1b-C1b
KEGG reaction class RC00056 (atom-type changes at the reaction centre, the different atoms and the matched atoms)

Substrate-product pairs
- L-Selenocysteine / L-Selenocystathionine
- Se-Adenosyl-L-selenohomocysteine / Selenohomocysteine
- Selenohomocysteine / L-Selenocystathionine

Reactions
- L-Selenocystathionine + H2O <=> L-Selenocysteine + Ammonia + 2-Oxobutanoate (R04930)
- L-Selenocystathionine + H2O <=> Selenohomocysteine + Ammonia + Pyruvate (R04941)
- L-Serine + Selenohomocysteine <=> L-Selenocystathionine + H2O (R04942)
- O-Phosphorylhomoserine + L-Selenocysteine <=> L-Selenocystathionine + Orthophosphate (R04944)
- O-Acetyl-L-homoserine + L-Selenocysteine <=> L-Selenocystathionine + Acetate (R04945)
- O-Succinyl-L-homoserine + L-Selenocysteine <=> L-Selenocystathionine + Succinate (R04946)

Pathways
- Selenocompound metabolism (rn00450)
- Metabolic pathways (rn01100)

Orthologs
- kynurenine---oxoglutarate transaminase / cysteine-S-conjugate beta-lyase / glutamine---phenylpyruvate transaminase [EC:2.6.1.7 4.4.1.13 2.6.1.64] (K00816)
- cystathionine beta-synthase [EC:4.2.1.22] (K01697)
- cystathionine gamma-synthase [EC:2.5.1.48] (K01739)
- cystathionine gamma-lyase [EC:4.4.1.1] (K01758)
- cysteine-S-conjugate beta-lyase [EC:4.4.1.13] (K01760)
- cysteine synthase / O-phosphoserine sulfhydrylase / cystathionine beta-synthase [EC:2.5.1.47 2.5.1.65 4.2.1.22] (K10150)
- cysteine-S-conjugate beta-lyase [EC:4.4.1.13] (K14155)
